Organism: Homo sapiens

Complexes listed under this subunit:
- [this subunit] x2 [PDB; PDB:3uby, PDB:3qi5]

Subunit: MPG